C1b-C1b:O1a+*-*+X:C6a-C6a
KEGG reaction class RC00697 (atom-type changes at the reaction centre, the different atoms and the matched atoms)

Substrate-product pairs:
  Glycolate / Haloacetate
  Glycolate / Fluoroacetate
  Glycolate / Chloroacetic acid

Reactions:
  Haloacetate + H2O <=> Glycolate + Halide (R02336)
  Hydrofluoric acid + Glycolate <=> Fluoroacetate + H2O (R02857)
  Chloroacetic acid + H2O <=> Glycolate + Hydrochloric acid (R05287)

Pathways:
  Chlorocyclohexane and chlorobenzene degradation (rn00361)
  Chloroalkane and chloroalkene degradation (rn00625)
  Metabolic pathways (rn01100)
  Microbial metabolism in diverse environments (rn01120)

Orthologs:
  2-haloacid dehalogenase [EC:3.8.1.2] (K01560)
  haloacetate dehalogenase [EC:3.8.1.3] (K01561)
